Complex: Ubiquitin E3 ligase (Socs1, Tceb1, Tceb2, Cul5, Rbx1)
Organism: Rattus norvegicus
Source: CORUM 5.0

Subunits:
1. Cul5
2. Elob
3. Eloc
4. Rbx1
5. Socs1